# Targets of FKH1 (part 2 of 3)

Organism: Saccharomyces cerevisiae S288C
Source: Saccharomyces Genome Database

- SCW11 (YGL028C), putative glucan endo-1,3-beta-D-glucosidase: chromatin immunoprecipitation-chip
- MIG1 (YGL035C), transcription factor MIG1: chromatin immunoprecipitation-chip, cellular response to heat
- OLE1 (YGL055W), stearoyl-CoA 9-desaturase: chromatin immunoprecipitation-chip, cellular response to heat
- MNP1 (YGL068W), mitochondrial 54S ribosomal protein bL12m MNP1: chromatin immunoprecipitation-chip, cellular response to heat
- RPB9 (YGL070C), DNA-directed RNA polymerase II core subunit RPB9: chromatin immunoprecipitation-chip, cellular response to heat
- HSF1 (YGL073W), stress-responsive transcription factor HSF1: chromatin immunoprecipitation-chip, cellular response to heat
- MPS2 (YGL075C), Mps2p: chromatin immunoprecipitation-chip, cellular response to heat
- TAF6 (YGL112C), TATA-binding protein-associated factor TAF6: chromatin immunoprecipitation-chip, cellular response to heat
- NAB2 (YGL122C), mRNA-binding protein NAB2: chromatin immunoprecipitation-chip, cellular response to heat
- MON1 (YGL124C), guanine nucleotide exchange factor MON1: chromatin immunoprecipitation-chip, cellular response to heat
- SCS3 (YGL126W), fatty acyl-CoA diphosphatase: chromatin immunoprecipitation-chip, cellular response to heat
- CWC23 (YGL128C), U2-type spliceosomal complex subunit CWC23: chromatin immunoprecipitation-chip, cellular response to heat
- RSM23 (YGL129C), mitochondrial 37S ribosomal protein mS29 RSM23: chromatin immunoprecipitation-chip, cellular response to heat
- CUP2 (YGL166W), Cup2p: chromatin immunoprecipitation-chip, cellular response to heat
- COX13 (YGL191W), cytochrome c oxidase subunit VIa: chromatin immunoprecipitation-chip, cellular response to heat
- DSD1 (YGL196W), D-serine ammonia-lyase DSD1: chromatin immunoprecipitation-chip, cellular response to heat
- YPT32 (YGL210W), Rab family GTPase YPT32: chromatin immunoprecipitation-chip, cellular response to heat
- SKI8 (YGL213C), SKI complex subunit WD repeat protein SKI8: chromatin immunoprecipitation-chip, cellular response to heat
- BOL2 (YGL220W), Bol2p: chromatin immunoprecipitation-chip, cellular response to heat
- NIF3 (YGL221C), Nif3p: chromatin immunoprecipitation-chip, cellular response to heat
- YGL235W, uncharacterized protein: chromatin immunoprecipitation-chip, cellular response to heat
- CSE1 (YGL238W), importin-alpha export receptor: chromatin immunoprecipitation-chip, cellular response to heat
- YGL262W, uncharacterized protein: chromatin immunoprecipitation-chip, cellular response to heat
- STF2 (YGR008C), ATPase-stabilizing factor family protein: chromatin immunoprecipitation-chip, cellular response to heat
- SNU71 (YGR013W), Snu71p: chromatin immunoprecipitation-chip, cellular response to heat
- YGR017W, uncharacterized protein: chromatin immunoprecipitation-chip, cellular response to heat
- YGR035W-A, uncharacterized protein: chromatin immunoprecipitation-chip, cellular response to heat
- BUD9 (YGR041W), Bud9p: chromatin immunoprecipitation-chip
- VHT1 (YGR065C), Vht1p: chromatin immunoprecipitation-chip, cellular response to heat
- PEX8 (YGR077C), Pex8p: chromatin immunoprecipitation-chip, cellular response to heat
- DBF2 (YGR092W), serine/threonine-protein kinase DBF2: chromatin immunoprecipitation-chip
- TPC1 (YGR096W), thiamine transporter TPC1: chromatin immunoprecipitation-chip, cellular response to heat
- ESP1 (YGR098C), separase: chromatin immunoprecipitation-chip
- TEL2 (YGR099W), Tel2p: chromatin immunoprecipitation-chip
- VOA1 (YGR106C), Voa1p: chromatin immunoprecipitation-chip, cellular response to heat
- SHY1 (YGR112W), cytochrome oxidase assembly protein SHY1: chromatin immunoprecipitation-chip, cellular response to heat
- YGR117C, uncharacterized protein: chromatin immunoprecipitation-chip, cellular response to heat
- RPS23A (YGR118W), 40S ribosomal protein uS12 RPS23A: chromatin immunoprecipitation-chip, cellular response to heat
- NUP57 (YGR119C), FG-nucleoporin NUP57: chromatin immunoprecipitation-chip, cellular response to heat
- COG2 (YGR120C), Golgi transport complex subunit COG2: chromatin immunoprecipitation-chip, cellular response to heat
- YGR126W, uncharacterized protein: chromatin immunoprecipitation-chip, cellular response to heat
- FHN1 (YGR131W), Fhn1p: chromatin immunoprecipitation-chip, cellular response to heat
- PHB1 (YGR132C), prohibitin subunit PHB1: chromatin immunoprecipitation-chip, cellular response to heat
- PEX4 (YGR133W), E2 ubiquitin-protein ligase peroxin 4: chromatin immunoprecipitation-chip, cellular response to heat
- CAF130 (YGR134W), CCR4-NOT core subunit CAF130: chromatin immunoprecipitation-chip, cellular response to heat
- PRE9 (YGR135W), proteasome core particle subunit alpha 3: chromatin immunoprecipitation-chip, cellular response to heat
- THI4 (YGR144W), thiamine thiazole synthase: chromatin immunoprecipitation-chip, cellular response to heat
- RSR1 (YGR152C), Ras family GTPase RSR1: chromatin immunoprecipitation-chip, cellular response to heat
- YGR153W, uncharacterized protein: chromatin immunoprecipitation-chip, cellular response to heat
- NSR1 (YGR159C), Nsr1p: chromatin immunoprecipitation-chip, cellular response to heat
- YGR161W-C, uncharacterized protein: chromatin immunoprecipitation-chip, cellular response to heat
- GTR2 (YGR163W), Gtr2p: chromatin immunoprecipitation-chip, cellular response to heat
- YGR174W-A, uncharacterized protein: chromatin immunoprecipitation-chip, cellular response to heat
- ERG1 (YGR175C), squalene monooxygenase: chromatin immunoprecipitation-chip, cellular response to heat
- QCR9 (YGR183C), ubiquinol--cytochrome-c reductase subunit 9: chromatin immunoprecipitation-chip, cellular response to heat
- YGR201C, uncharacterized protein: chromatin immunoprecipitation-chip, cellular response to heat
- PCT1 (YGR202C), choline-phosphate cytidylyltransferase: chromatin immunoprecipitation-chip, cellular response to heat
- ADE3 (YGR204W), trifunctional formate-tetrahydrofolate ligase/methenyltetrahydrofolate cyclohydrolase/methylenetetrahydrofolate dehydrogenase ADE3: chromatin immunoprecipitation-chip, cellular response to heat
- CIR1 (YGR207C), Cir1p: chromatin immunoprecipitation-chip, cellular response to heat
- YGR210C, uncharacterized protein: chromatin immunoprecipitation-chip, cellular response to heat
- RPS0A (YGR214W), 40S ribosomal protein uS2 RPS0A: chromatin immunoprecipitation-chip, cellular response to heat
- CCH1 (YGR217W), calcium channel protein CCH1: chromatin immunoprecipitation-chip, cellular response to heat
- PHB2 (YGR231C), prohibitin subunit PHB2: chromatin immunoprecipitation-chip, cellular response to heat
- NAS6 (YGR232W), Nas6p: chromatin immunoprecipitation-chip, cellular response to heat
- PEX21 (YGR239C), Pex21p: chromatin immunoprecipitation-chip, cellular response to heat
- SOL4 (YGR248W), 6-phosphogluconolactonase SOL4: chromatin immunoprecipitation-chip, cellular response to heat
- ENO1 (YGR254W), phosphopyruvate hydratase ENO1: chromatin immunoprecipitation-chip, cellular response to heat
- YGR266W, uncharacterized protein: chromatin immunoprecipitation-chip, cellular response to heat
- RTT102 (YGR275W), Rtt102p: chromatin immunoprecipitation-chip, cellular response to heat
- CWC22 (YGR278W), U2-type spliceosomal complex subunit CWC22: chromatin immunoprecipitation-chip, cellular response to heat
- STE20 (YHL007C), mitogen-activated protein kinase kinase kinase kinase STE20: chromatin immunoprecipitation-chip, cellular response to heat
- YHL017W, uncharacterized protein: chromatin immunoprecipitation-chip, cellular response to heat
- APM2 (YHL019C), Apm2p: chromatin immunoprecipitation-chip, cellular response to heat
- YHL026C, uncharacterized protein: chromatin immunoprecipitation-chip, cellular response to heat
- VMR1 (YHL035C), putative ATP-binding cassette multidrug transporter VMR1: chromatin immunoprecipitation-chip, cellular response to heat
- STP2 (YHR006W), Stp2p: chromatin immunoprecipitation-chip, cellular response to heat
- YHR007C-A, uncharacterized protein: chromatin immunoprecipitation-chip, cellular response to heat
- DED81 (YHR019C), asparagine--tRNA ligase DED81: chromatin immunoprecipitation-chip, cellular response to heat
- RRM3 (YHR031C), DNA helicase: chromatin immunoprecipitation-chip, cellular response to heat
- BRL1 (YHR036W), Brl1p: chromatin immunoprecipitation-chip, cellular response to heat
- PUT2 (YHR037W), 1-pyrroline-5-carboxylate dehydrogenase: chromatin immunoprecipitation-chip, cellular response to heat
- SRB2 (YHR041C), Srb2p: chromatin immunoprecipitation-chip, cellular response to heat
- NCP1 (YHR042W), NADPH--hemoprotein reductase: chromatin immunoprecipitation-chip, cellular response to heat
- RSC30 (YHR056C), Rsc30p: chromatin immunoprecipitation-chip, cellular response to heat
- CPR2 (YHR057C), peptidylprolyl isomerase CPR2: chromatin immunoprecipitation-chip, cellular response to heat
- FYV4 (YHR059W), mitochondrial 37S ribosomal protein mS41 FYV4: chromatin immunoprecipitation-chip, cellular response to heat
- DYS1 (YHR068W), deoxyhypusine synthase: chromatin immunoprecipitation-chip, cellular response to heat
- TRM5 (YHR070W), tRNA (guanine) methyltransferase: chromatin immunoprecipitation-chip, cellular response to heat
- STE12 (YHR084W), homeodomain family transcription factor STE12: chromatin immunoprecipitation-chip
- YHR086W-A, uncharacterized protein: chromatin immunoprecipitation-chip, cellular response to heat
- RPF1 (YHR088W), rRNA-binding ribosome biosynthesis protein RPF1: chromatin immunoprecipitation-chip, cellular response to heat
- TRA1 (YHR099W), histone acetyltransferase TRA1: chromatin immunoprecipitation-chip, cellular response to heat
- BIG1 (YHR101C), Big1p: chromatin immunoprecipitation-chip, cellular response to heat
- YPT35 (YHR105W), Ypt35p: chromatin immunoprecipitation-chip, cellular response to heat
- TRR2 (YHR106W), thioredoxin-disulfide reductase TRR2: chromatin immunoprecipitation-chip, cellular response to heat
- CDC12 (YHR107C), septin CDC12: chromatin immunoprecipitation-chip, cellular response to heat
- BZZ1 (YHR114W), Bzz1p: chromatin immunoprecipitation-chip, cellular response to heat
- DMA1 (YHR115C), ubiquitin-conjugating protein DMA1: chromatin immunoprecipitation-chip, cellular response to heat
- COX23 (YHR116W), Cox23p: chromatin immunoprecipitation-chip, cellular response to heat
- ATG7 (YHR171W), Atg7p: chromatin immunoprecipitation-chip, cellular response to heat
- STB5 (YHR178W), Stb5p: chromatin immunoprecipitation-chip, cellular response to heat
- RGD3 (YHR182W), Rgd3p: chromatin immunoprecipitation-chip, cellular response to heat
- GND1 (YHR183W), phosphogluconate dehydrogenase (decarboxylating) GND1: chromatin immunoprecipitation-chip, cellular response to heat
- GPI16 (YHR188C), GPI-anchor transamidase subunit GPI16: chromatin immunoprecipitation-chip, cellular response to heat
- ERG9 (YHR190W), bifunctional farnesyl-diphosphate farnesyltransferase/squalene synthase: chromatin immunoprecipitation-chip, cellular response to heat
- RIX1 (YHR197W), Rix1p: chromatin immunoprecipitation-chip, cellular response to heat
- AIM18 (YHR198C), Aim18p: chromatin immunoprecipitation-chip, cellular response to heat
- AIM46 (YHR199C), Aim46p: chromatin immunoprecipitation-chip, cellular response to heat
- NBL1 (YHR199C-A), borealin: chromatin immunoprecipitation-chip, cellular response to heat
- RPS4B (YHR203C), 40S ribosomal protein eS4 RPS4B: chromatin immunoprecipitation-chip, cellular response to heat
- YHR213W-A, uncharacterized protein: chromatin immunoprecipitation-chip, cellular response to heat
- YHR213W-B, uncharacterized protein: chromatin immunoprecipitation-chip, cellular response to heat
- YHR214C-D, uncharacterized protein: chromatin immunoprecipitation-chip, cellular response to heat
- YIA6 (YIL006W), NAD+ transporter: chromatin immunoprecipitation-chip, cellular response to heat
- FAA3 (YIL009W), long-chain fatty acid-CoA ligase FAA3: chromatin immunoprecipitation-chip, cellular response to heat
- EMA17 (YIL029C), Ema17p: chromatin immunoprecipitation-chip, cellular response to heat
- CAP2 (YIL034C), F-actin-capping protein subunit beta: chromatin immunoprecipitation-chip, cellular response to heat
- GVP36 (YIL041W), Gvp36p: chromatin immunoprecipitation-chip, cellular response to heat
- PKP1 (YIL042C), protein kinase PKP1: chromatin immunoprecipitation-chip, cellular response to heat
- AGE2 (YIL044C), GTPase-activating protein AGE2: chromatin immunoprecipitation-chip, cellular response to heat
- MET30 (YIL046W), ubiquitin-binding SDF ubiquitin ligase complex subunit MET30: chromatin immunoprecipitation-chip, cellular response to heat
- SYG1 (YIL047C), Syg1p: chromatin immunoprecipitation-chip, cellular response to heat
- PCL7 (YIL050W), Pcl7p: chromatin immunoprecipitation-chip, cellular response to heat
- MMF1 (YIL051C), isoleucine biosynthesis protein MMF1: chromatin immunoprecipitation-chip, cellular response to heat
- ARC15 (YIL062C), Arc15p: chromatin immunoprecipitation-chip, cellular response to heat
- YIL067C, uncharacterized protein: chromatin immunoprecipitation-chip, cellular response to heat
- RPN2 (YIL075C), proteasome regulatory particle base subunit RPN2: chromatin immunoprecipitation-chip, cellular response to heat
- AVT7 (YIL088C), Avt7p: chromatin immunoprecipitation-chip, cellular response to heat
- ICE2 (YIL090W), Ice2p: chromatin immunoprecipitation-chip, cellular response to heat
- XBP1 (YIL101C), Xbp1p: chromatin immunoprecipitation-chip, cellular response to heat
- MET18 (YIL128W), Met18p: chromatin immunoprecipitation-chip, cellular response to heat
- RPL16A (YIL133C), 60S ribosomal protein uL13 RPL16A: chromatin immunoprecipitation-chip, cellular response to heat
- UBP7 (YIL156W), ubiquitin-specific protease UBP7: chromatin immunoprecipitation-chip, cellular response to heat
- COA1 (YIL157C), Coa1p: chromatin immunoprecipitation-chip, cellular response to heat
- SOA1 (YIL166C), Soa1p: chromatin immunoprecipitation-chip, cellular response to heat
- MPH1 (YIR002C), 3'-5' DNA helicase: chromatin immunoprecipitation-chip, cellular response to heat
- AIM21 (YIR003W), Aim21p: chromatin immunoprecipitation-chip, cellular response to heat
- STS1 (YIR011C), Sts1p: chromatin immunoprecipitation-chip, cellular response to heat
- SQT1 (YIR012W), Sqt1p: chromatin immunoprecipitation-chip, cellular response to heat
- VLD1 (YIR014W), Vld1p: chromatin immunoprecipitation-chip, cellular response to heat
- YIR016W, uncharacterized protein: chromatin immunoprecipitation-chip, cellular response to heat
- YIR021W-A, uncharacterized protein: chromatin immunoprecipitation-chip, cellular response to heat
- YVH1 (YIR026C), tyrosine protein phosphatase YVH1: chromatin immunoprecipitation-chip, cellular response to heat
- HYR1 (YIR037W), peroxiredoxin HYR1: chromatin immunoprecipitation-chip, cellular response to heat
- BBC1 (YJL020C), Bbc1p: chromatin immunoprecipitation-chip, cellular response to heat
- RRN7 (YJL025W), Rrn7p: chromatin immunoprecipitation-chip, cellular response to heat
- YJL043W, uncharacterized protein: chromatin immunoprecipitation-chip, cellular response to heat
- GYP6 (YJL044C), GTPase-activating protein GYP6: chromatin immunoprecipitation-chip, cellular response to heat
- UBX6 (YJL048C), Ubx6p: chromatin immunoprecipitation-chip, cellular response to heat
- YJL052C-A, uncharacterized protein: chromatin immunoprecipitation-chip, cellular response to heat
- TDH1 (YJL052W), glyceraldehyde-3-phosphate dehydrogenase (phosphorylating) TDH1: chromatin immunoprecipitation-chip, cellular response to heat
- LOG1 (YJL055W), Log1p: chromatin immunoprecipitation-chip, cellular response to heat
- COA3 (YJL062W-A), Coa3p: chromatin immunoprecipitation-chip, cellular response to heat
- MRPL8 (YJL063C), mitochondrial 54S ribosomal protein bL17m MRPL8: chromatin immunoprecipitation-chip, cellular response to heat
- DLS1 (YJL065C), Dls1p: chromatin immunoprecipitation-chip, cellular response to heat
- MPM1 (YJL066C), Mpm1p: chromatin immunoprecipitation-chip, cellular response to heat
- ARG2 (YJL071W), acetyl-CoA:L-glutamate N-acetyltransferase: chromatin immunoprecipitation-chip, cellular response to heat
- PSF2 (YJL072C), DNA replication protein PSF2: chromatin immunoprecipitation-chip, cellular response to heat
- NET1 (YJL076W), Net1p: chromatin immunoprecipitation-chip, cellular response to heat
- ICS3 (YJL077C), Ics3p: chromatin immunoprecipitation-chip, cellular response to heat
- PRY3 (YJL078C), Pry3p: chromatin immunoprecipitation-chip, cellular response to heat
- ARG3 (YJL088W), ornithine carbamoyltransferase: chromatin immunoprecipitation-chip, cellular response to heat
- LSB6 (YJL100W), 1-phosphatidylinositol 4-kinase LSB6: chromatin immunoprecipitation-chip, cellular response to heat
- PRM10 (YJL108C), pheromone-regulated protein PRM10: chromatin immunoprecipitation-chip, cellular response to heat
- PHO86 (YJL117W), Pho86p: chromatin immunoprecipitation-chip, cellular response to heat
- SFH5 (YJL145W), Sfh5p: chromatin immunoprecipitation-chip, cellular response to heat
- FAR1 (YJL157C), cyclin-dependent protein serine/threonine kinase inhibiting protein FAR1: chromatin immunoprecipitation-chip, cellular response to heat
- RFA3 (YJL173C), Rfa3p: chromatin immunoprecipitation-chip, cellular response to heat
- SWI3 (YJL176C), Swi3p: chromatin immunoprecipitation-chip, cellular response to heat
- PHO90 (YJL198W), SPX domain-containing inorganic phosphate transporter: chromatin immunoprecipitation-chip, cellular response to heat
- CBP1 (YJL209W), Cbp1p: chromatin immunoprecipitation-chip, cellular response to heat
- PEX2 (YJL210W), ubiquitin-protein ligase peroxin 2: chromatin immunoprecipitation-chip, cellular response to heat
- SAG1 (YJR004C), Sag1p: chromatin immunoprecipitation-chip, cellular response to heat
- POL31 (YJR006W), DNA-directed DNA polymerase delta subunit POL31: chromatin immunoprecipitation-chip, cellular response to heat
- TDH2 (YJR009C), glyceraldehyde-3-phosphate dehydrogenase (phosphorylating) TDH2: chromatin immunoprecipitation-chip, cellular response to heat
- GPI14 (YJR013W), glycosylphosphatidylinositol-alpha 1,4 mannosyltransferase I: chromatin immunoprecipitation-chip, cellular response to heat
- TMA22 (YJR014W), Tma22p: chromatin immunoprecipitation-chip, cellular response to heat
- ILV3 (YJR016C), dihydroxy-acid dehydratase ILV3: chromatin immunoprecipitation-chip, cellular response to heat
- ESS1 (YJR017C), peptidylprolyl isomerase ESS1: chromatin immunoprecipitation-chip, cellular response to heat
- TES1 (YJR019C), palmitoyl-CoA hydrolase: chromatin immunoprecipitation-chip, cellular response to heat
- RAV1 (YJR033C), Rav1p: chromatin immunoprecipitation-chip, cellular response to heat
- MLO127 (YJR039W), Mlo127p: chromatin immunoprecipitation-chip, cellular response to heat
- TAH11 (YJR046W), Tah11p: chromatin immunoprecipitation-chip, cellular response to heat
- CYC1 (YJR048W), cytochrome c isoform 1: chromatin immunoprecipitation-chip, cellular response to heat
- APS2 (YJR058C), Aps2p: chromatin immunoprecipitation-chip, cellular response to heat
- RPA12 (YJR063W), DNA-directed RNA polymerase I core subunit RPA12: chromatin immunoprecipitation-chip, cellular response to heat
- TOR1 (YJR066W), phosphatidylinositol kinase-related protein kinase TOR1: chromatin immunoprecipitation-chip, cellular response to heat
- YAE1 (YJR067C), Yae1p: chromatin immunoprecipitation-chip, cellular response to heat
- RFC2 (YJR068W), replication factor C subunit 2: chromatin immunoprecipitation-chip, cellular response to heat
- HAM1 (YJR069C), nucleoside triphosphate pyrophosphohydrolase HAM1: chromatin immunoprecipitation-chip, cellular response to heat
- OPI3 (YJR073C), bifunctional phosphatidyl-N-methylethanolamine N-methyltransferase/phosphatidyl-N-dimethylethanolamine N-methyltransferase: chromatin immunoprecipitation-chip, cellular response to heat
- MOG1 (YJR074W), Ran GTPase-binding protein MOG1: chromatin immunoprecipitation-chip, cellular response to heat
- AIM24 (YJR080C), Aim24p: chromatin immunoprecipitation-chip, cellular response to heat
- TMH11 (YJR085C), Tmh11p: chromatin immunoprecipitation-chip, cellular response to heat
- JSN1 (YJR091C), Jsn1p: chromatin immunoprecipitation-chip
- BUD4 (YJR092W), Bud4p: chromatin immunoprecipitation-chip
- URA8 (YJR103W), CTP synthase URA8: chromatin immunoprecipitation-chip, cellular response to heat
- SOD1 (YJR104C), superoxide dismutase SOD1: chromatin immunoprecipitation-chip, cellular response to heat
- ADO1 (YJR105W), adenosine kinase: chromatin immunoprecipitation-chip, cellular response to heat
- ABM1 (YJR108W), Abm1p: chromatin immunoprecipitation-chip, cellular response to heat
- LLP1 (YJR112W-A), dolichol-linked oligosaccharide pyrophosphatase LLP1: chromatin immunoprecipitation-chip, cellular response to heat
- YJR114W: chromatin immunoprecipitation-chip, cellular response to heat
- TIM8 (YJR135W-A), protein transporter TIM8: chromatin immunoprecipitation-chip, cellular response to heat
- HOM6 (YJR139C), homoserine dehydrogenase: chromatin immunoprecipitation-chip, cellular response to heat
- HMS2 (YJR147W), Hms2p: chromatin immunoprecipitation-chip, cellular response to heat
- AAD10 (YJR155W), putative aryl-alcohol dehydrogenase: chromatin immunoprecipitation-chip, cellular response to heat
- PRP40 (YKL012W), snoRNA-splicing protein PRP40: chromatin immunoprecipitation-chip, cellular response to heat
- HCS1 (YKL017C), ATP-dependent 5'-3' DNA helicase HCS1: chromatin immunoprecipitation-chip, cellular response to heat
- MCO12 (YKL018C-A), Mfi2p: chromatin immunoprecipitation-chip, cellular response to heat
- SWD2 (YKL018W), WD-repeat containing protein SWD2: chromatin immunoprecipitation-chip, cellular response to heat
- RAM2 (YKL019W), bifunctional protein farnesyltransferase/protein geranylgeranyltransferase: chromatin immunoprecipitation-chip, cellular response to heat
- SPT23 (YKL020C), Spt23p: chromatin immunoprecipitation-chip, cellular response to heat
- URA6 (YKL024C), bifunctional uridylate/adenylate kinase: chromatin immunoprecipitation-chip, cellular response to heat
- PAN3 (YKL025C), PAN-complex poly(A)-binding subunit PAN3: chromatin immunoprecipitation-chip, cellular response to heat
- MAE1 (YKL029C), malate dehydrogenase (oxaloacetate-decarboxylating): chromatin immunoprecipitation-chip, cellular response to heat
- IXR1 (YKL032C), DNA-binding transcription repressor IXR1: chromatin immunoprecipitation-chip, cellular response to heat
- AIM26 (YKL037W), Aim26p: chromatin immunoprecipitation-chip, cellular response to heat
- PRI2 (YKL045W), DNA primase subunit PRI2: chromatin immunoprecipitation-chip, cellular response to heat
- YET1 (YKL065C), Yet1p: chromatin immunoprecipitation-chip, cellular response to heat
- RRP14 (YKL082C), ribosome biosynthesis protein RRP14: chromatin immunoprecipitation-chip, cellular response to heat
- BUD2 (YKL092C), GTPase-activating protein BUD2: chromatin immunoprecipitation-chip, cellular response to heat
- YJU3 (YKL094W), acylglycerol lipase: chromatin immunoprecipitation-chip, cellular response to heat
- YPF1 (YKL100C), aspartic endopeptidase: chromatin immunoprecipitation-chip, cellular response to heat
- YKL106C-A, uncharacterized protein: chromatin immunoprecipitation-chip, cellular response to heat
- AAT1 (YKL106W), aspartate transaminase AAT1: chromatin immunoprecipitation-chip, cellular response to heat
- SBA1 (YKL117W), Hsp90 cochaperone SBA1: chromatin immunoprecipitation-chip, cellular response to heat
- SDH3 (YKL141W), succinate dehydrogenase cytochrome b subunit SDH3: chromatin immunoprecipitation-chip, cellular response to heat
- AVT3 (YKL146W), Avt3p: chromatin immunoprecipitation-chip, cellular response to heat
- SDH1 (YKL148C), succinate dehydrogenase flavoprotein subunit SDH1: chromatin immunoprecipitation-chip, cellular response to heat
- NNR2 (YKL151C), NADHX dehydratase: chromatin immunoprecipitation-chip, cellular response to heat
- APE2 (YKL157W), metallo-aminopeptidase: chromatin immunoprecipitation-chip, cellular response to heat
- RCN1 (YKL159C), Rcn1p: chromatin immunoprecipitation-chip, cellular response to heat
- TPO5 (YKL174C), Tpo5p: chromatin immunoprecipitation-chip, cellular response to heat
- ACP1 (YKL192C), acyl carrier protein: chromatin immunoprecipitation-chip, cellular response to heat
- MST1 (YKL194C), threonine--tRNA ligase MST1: chromatin immunoprecipitation-chip, cellular response to heat
- LOS1 (YKL205W), Ran GTPase-binding protein LOS1: chromatin immunoprecipitation-chip, cellular response to heat
- EMC3 (YKL207W), ER membrane complex subunit EMC3: chromatin immunoprecipitation-chip, cellular response to heat
- STE6 (YKL209C), ATP-binding cassette a-factor transporter STE6: chromatin immunoprecipitation-chip, cellular response to heat
- FRE2 (YKL220C), ferric/cupric-chelate reductase: microarray RNA expression level
- ALY1 (YKR021W), Aly1p: chromatin immunoprecipitation-chip, cellular response to heat
- SPO14 (YKR031C), phospholipase D: chromatin immunoprecipitation-chip, cellular response to heat
- DAL80 (YKR034W), Dal80p: chromatin immunoprecipitation-chip, cellular response to heat
- NAP1 (YKR048C), histone chaperone NAP1: chromatin immunoprecipitation-chip, cellular response to heat
- FMP46 (YKR049C), putative redox protein: chromatin immunoprecipitation-chip, cellular response to heat
- TRK2 (YKR050W), Trk2p: chromatin immunoprecipitation-chip, cellular response to heat
- DYN1 (YKR054C), dynein heavy chain: chromatin immunoprecipitation-chip
- RHO4 (YKR055W), Rho family GTPase RHO4: chromatin immunoprecipitation-chip
- TFA2 (YKR062W), transcription factor TFIIE subunit TFA2: chromatin immunoprecipitation-chip, cellular response to heat
- CCP1 (YKR066C), cytochrome-c peroxidase: chromatin immunoprecipitation-chip, cellular response to heat
- GPT2 (YKR067W), bifunctional glycerol-3-phosphate/glycerone-phosphate O-acyltransferase GPT2: chromatin immunoprecipitation-chip, cellular response to heat
- YKR070W, uncharacterized protein: chromatin immunoprecipitation-chip, cellular response to heat
- YKR075C, uncharacterized protein: chromatin immunoprecipitation-chip, cellular response to heat
- PCK1 (YKR097W), phosphoenolpyruvate carboxykinase PCK1: chromatin immunoprecipitation-chip, cellular response to heat
- SDH2 (YLL041C), succinate dehydrogenase iron-sulfur protein subunit SDH2: chromatin immunoprecipitation-chip, cellular response to heat
- COF1 (YLL050C), cofilin: chromatin immunoprecipitation-chip, cellular response to heat
- PAM18 (YLR008C), Pam18p: chromatin immunoprecipitation-chip, cellular response to heat
- MEU1 (YLR017W), S-methyl-5-thioadenosine phosphorylase: chromatin immunoprecipitation-chip, cellular response to heat
- AAT2 (YLR027C), aspartate transaminase AAT2: chromatin immunoprecipitation-chip, cellular response to heat
- RIC1 (YLR039C), Ric1p: chromatin immunoprecipitation-chip, cellular response to heat
- TRX1 (YLR043C), thioredoxin TRX1: chromatin immunoprecipitation-chip, cellular response to heat
- RPS0B (YLR048W), 40S ribosomal protein uS2 RPS0B: chromatin immunoprecipitation-chip, cellular response to heat
- EMA19 (YLR050C), Ema19p: chromatin immunoprecipitation-chip, cellular response to heat
- SND2 (YLR065C), Snd2p: chromatin immunoprecipitation-chip, cellular response to heat
- SPC3 (YLR066W), signal peptidase complex subunit SPC3: chromatin immunoprecipitation-chip, cellular response to heat
- LAM6 (YLR072W), Lam6p: chromatin immunoprecipitation-chip, cellular response to heat
- BOS1 (YLR078C), Bos1p: chromatin immunoprecipitation-chip, cellular response to heat
- SIC1 (YLR079W), cyclin-dependent protein serine/threonine kinase inhibiting protein SIC1: chromatin immunoprecipitation-chip, cellular response to heat
- GEP5 (YLR091W), Gep5p: chromatin immunoprecipitation-chip, cellular response to heat
- CHA4 (YLR098C), Cha4p: chromatin immunoprecipitation-chip, cellular response to heat
- MIM2 (YLR099W-A), Mim2p: chromatin immunoprecipitation-chip, cellular response to heat
- ERG27 (YLR100W), 3-keto-steroid reductase: chromatin immunoprecipitation-chip, cellular response to heat
- APC9 (YLR102C), anaphase promoting complex subunit 9: chromatin immunoprecipitation-chip, cellular response to heat
- CLF1 (YLR117C), Clf1p: chromatin immunoprecipitation-chip, cellular response to heat
- YLR125W, uncharacterized protein: chromatin immunoprecipitation-chip, cellular response to heat
- YLR126C, putative amidotransferase: chromatin immunoprecipitation-chip, cellular response to heat
- RKM5 (YLR137W), S-adenosylmethionine-dependent methyltransferase: chromatin immunoprecipitation-chip, cellular response to heat
- SLS1 (YLR139C), Sls1p: chromatin immunoprecipitation-chip, cellular response to heat
- ACF2 (YLR144C), endo-1,3(4)-beta-glucanase: chromatin immunoprecipitation-chip, cellular response to heat
- RMP1 (YLR145W), Rmp1p: chromatin immunoprecipitation-chip, cellular response to heat
- PEP3 (YLR148W), tethering complex subunit PEP3: chromatin immunoprecipitation-chip, cellular response to heat
- TFS1 (YLR178C), Tfs1p: chromatin immunoprecipitation-chip, cellular response to heat
- ENT2 (YLR206W), epsin: chromatin immunoprecipitation-chip, cellular response to heat
- PNP1 (YLR209C), purine-nucleoside phosphorylase: chromatin immunoprecipitation-chip

Regulator gene: YIL131C, forkhead family transcription factor FKH1
